Chorismate biosynthesis in Klebsiella variicola (strain 342) (Klebsiella pneumoniae)

Class: Metabolic intermediate biosynthesis

Sub-pathway: chorismate from D-erythrose 4-phosphate and phosphoenolpyruvate
Step 2 of 7: 3-dehydroquinate synthase, gene aroB (KPK_0356), UniProt B5XTU7, EC 4.2.3.4
  7-phospho-2-dehydro-3-deoxy-D-arabino-heptonate = 3-dehydroquinate + phosphate [RHEA:21968]
  Cofactors: Co(2+), Zn(2+), NAD(+)
  Location: Cytoplasm
  Function: Catalyzes the conversion of 3-deoxy-D-arabino-heptulosonate 7-phosphate (DAHP) to dehydroquinate (DHQ).
  Evidence for the pathway: by sequence model
Step 3 of 7: 3-dehydroquinate dehydratase, gene aroD (KPK_4669), UniProt B5Y1W9, EC 4.2.1.10
  3-dehydroquinate = 3-dehydroshikimate + H2O [RHEA:21096]
  Function: Involved in the third step of the chorismate pathway, which leads to the biosynthesis of aromatic amino acids. Catalyzes the cis-dehydration of 3-dehydroquinate (DHQ) and introduces the first double bond of the aromatic ring to yield 3-dehydroshikimate.
  Evidence for the pathway: by sequence model
Step 3 of 7: 3-dehydroquinate dehydratase, gene aroQ (KPK_0454), UniProt B5XNE4, EC 4.2.1.10
  3-dehydroquinate = 3-dehydroshikimate + H2O [RHEA:21096]
  Function: Catalyzes a trans-dehydration via an enolate intermediate.
  Evidence for the pathway: by sequence model
Step 6 of 7: 3-phosphoshikimate 1-carboxyvinyltransferase, gene aroA (KPK_3623), UniProt B5XY87, EC 2.5.1.19
  3-phosphoshikimate + phosphoenolpyruvate => 5-O-(1-carboxyvinyl)-3-phosphoshikimate + phosphate [RHEA:21256]
  Location: Cytoplasm
  Function: Catalyzes the transfer of the enolpyruvyl moiety of phosphoenolpyruvate (PEP) to the 5-hydroxyl of shikimate-3-phosphate (S3P) to produce enolpyruvyl shikimate-3-phosphate and inorganic phosphate.
  Evidence for the pathway: by sequence model
Step 7 of 7: Chorismate synthase, gene aroC (KPK_1420), UniProt B5XVW6, EC 4.2.3.5
  5-O-(1-carboxyvinyl)-3-phosphoshikimate = chorismate + phosphate [RHEA:21020]
  Cofactors: FMNH2
  Function: Catalyzes the anti-1,4-elimination of the C-3 phosphate and the C-6 proR hydrogen from 5-enolpyruvylshikimate-3-phosphate (EPSP) to yield chorismate, which is the branch point compound that serves as the starting substrate for the three terminal pathways of aromatic amino acid biosynthesis. This reaction introduces a second double bond into the aromatic ring system.
  Evidence for the pathway: by sequence model
